microRNA: hsa-miR-4515
Species: Homo sapiens
Database: miRTarBase
Content: experimentally tested microRNA to target interactions; genes are those of the organism named

Weak evidence from HITS-CLIP, PMID 19536157 (2):
P2RY6, ARK2C

Weak evidence from HITS-CLIP, PMID 21572407 (1):
- KHDC4 (KH domain containing 4, pre-mRNA splicing factor)

Weak evidence from HITS-CLIP, PMID 23313552 (2):
- ACACA (acetyl-CoA carboxylase alpha)
- SLC39A1 (solute carrier family 39 member 1)

Weak evidence from HITS-CLIP, PMID 23824327 (5):
- ITPRIPL1 (ITPRIP like 1)
- SPANXN5 (SPANX family member N5)
- WASF3 (WASP family member 3)
- SPANXN1 (SPANX family member N1)
- LDB2 (LIM domain binding 2)

Weak evidence from PAR-CLIP, PMID 20371350 (3):
SET OPHN1 KDM6B

Weak evidence from PAR-CLIP, PMID 21572407 (1):
- RRM2 (ribonucleotide reductase regulatory subunit M2)

Weak evidence from PAR-CLIP, PMID 22012620 (1):
ESYT2

Weak evidence from PAR-CLIP, PMID 23446348 (3):
KCTD15, TPM3, UNG

Weak evidence from PAR-CLIP, PMID 23592263 (11):
CBX7, H6PD, HOXB8, LHFPL3, MRRF, RAI1, SACK1G, SCD, SLC38A2, SLC7A5, UBE2Q1

Weak evidence from PAR-CLIP, PMID 26701625 (10):
- CAPNS1 (calpain small subunit 1)
- CBX6 (chromobox 6)
- E2F6 (E2F transcription factor 6)
- GTPBP2 (GTP binding protein 2)
- HOXA7 (homeobox A7)
- JUNB (JunB proto-oncogene, AP-1 transcription factor subunit)
- LMNB2 (lamin B2)
- NIBAN2 (niban apoptosis regulator 2)
- NUCB1 (nucleobindin 1)
- SFN (stratifin)

Weak evidence from PAR-CLIP, PMID 27292025 (1):
- CAB39 (calcium binding protein 39)
